iECUMN_1333: siderophore biosynthesis
Organism: Escherichia coli UMN026
1 reaction and 1 gene.

1. Salicylate synthase (SALSYN), EC 4.2.99.21
   Isochorismate → Pyruvate + Salicylate  (cytosol)
   Genes: irp [ECUMN_2268]